Target: DNAJC1
Organism: Homo sapiens
Identifier: Q96KC8
Protein name: DnaJ homolog subfamily C member 1

Regulation collected from pathway and interaction resources:
AR (Androgen receptor) regulates transcription of DNAJC1 [HTRIdb; PMID 20610535]
FOXP3 (Forkhead box protein P3) regulates transcription of DNAJC1 [HTRIdb; PMID 20554955]
Binding partners, no direction known: ABHD16A [HPRD, SPIKE; PMID 14667819, 17145710]; HSPA5 [HINT, HPRD; PMID 10777498, 26085089]; SERPINA3 [HPRD, Lit-BM-17, SPIKE; PMID 14668352]

Intercellular roles and location: intracellular, transmembrane, transmembrane predicted